homoserine/homoserine lactone efflux protein
KEGG ortholog K05834
Symbol: rhtB

Functional classification
  KEGG Orthology (KO) > Brite Hierarchies > Protein families: signaling and cellular processes > Transporters
  Transporters > Other transporters > Electrochemical potential-driven transporters

Genes in model organisms
  Escherichia coli K-12 MG1655: rhtB
  Pseudomonas aeruginosa PAO1: PA5249

Cross-references
  COG: COG1280
  TC: 2.A.76.1.1

References
  Zakataeva NP et al. The novel transmembrane Escherichia coli proteins involved in the amino acid efflux. FEBS Lett 452:228-32 (1999) doi:10.1016/S0014-5793(99)00625-0
